# Mitochondrial contact site and cristae organizing system subunits
Organism: Homo sapiens
Source: HGNC, mainclass

Members (7):
1. APOO, APOOL, CHCHD3, CHCHD6, IMMT, MICOS10, MICOS13